MNXR118316: (13S,14R)-13-O-acetyl-1-hydroxy-N-methylcanadine 8-hydroxylase

Reaction: (13S,14R)-13-O-Acetyl-1-hydroxy-cis-N-methylcanadine + a reduced flavin + O2 = (13S,14R)-13-O-Acetyl-1,8-dihydroxy-cis-N-methylcanadine + an oxidized flavin + H2O
Not balanced or not checked.
EC numbers: 1.14.14.167 ((13S,14R)-13-O-acetyl-1-hydroxy-N-methylcanadine 8-hydroxylase)

The same reaction in each source database:
- MetaCyc RXN-13808: (13S,14R)-13-O-acetyl-1-hydroxy-cis-N-methylcanadine + dioxygen + a reduced [NADPH-hemoprotein reductase] => (13S,14R)-13-O-acetyl-1,8-dihydroxy-cis-N-methylcanadine + H2O + an oxidized [NADPH-hemoprotein reductase]
